SBML model, repository wikipathways/sr24-curation: Non-genomic actions of 1,25-dihydroxyvitamin D3
Converted automatically from a diagram. The converter did not recognize some arrows, so a reaction below may stand for an inhibition or another kind of link.

Publication: PMID 26950144

The pathway summarizes non-genomic actions of the hormonally active form of vitamin D: 1,25-dihydroxyvitamin D3. It is based the pathway figure published by Hii and Ferrante (Nutrients, 2016).
[DataNode:-] Empty GraphId found. Replacing with: gen_dn_0 [DataNode:-] Empty GraphId found. Replacing with: gen_dn_1 [DataNode:-] Empty GraphId found. Replacing with: gen_dn_2 [DataNode:-] Empty GraphId found. Replacing with: gen_dn_3 [DataNode:-] Empty GraphId found. Replacing with: gen_dn_4 [DataNode:-] Empty GraphId found. Replacing with: gen_dn_5 [DataNode:-] Empty GraphId found. Replacing with: gen_dn_6 [DataNode:-] Empty GraphId found. Replacing with: gen_dn_7 [DataNode:-] Empty GraphId found. Replacing with: gen_dn_8 [DataNode:-] Empty GraphId found. Replacing with: gen_dn_9 [DataNode:-] Empty GraphId found. Replacing with: gen_dn_10 [DataNode:-] Empty GraphId found. Replacing with: gen_dn_11 [DataNode:-] Empty GraphId found. Replacing with: gen_dn_12 [DataNode:-] Empty GraphId found. Replacing with: gen_dn_13 [DataNode:-] Empty GraphId found. Replacing with: gen_dn_14 [DataNode:-] Empty GraphId found. Replacing with: gen_dn_15 [DataNode:-] Empty GraphId found. Replacing with: gen_dn_16 [DataNode:-] Empty GraphId found. Replacing with: gen_dn_17 [DataNode:-] Empty GraphId found. Replacing with: gen_dn_18 [DataNode:-] Empty GraphId found. Replacing with: gen_dn_19 [DataNode:-] Empty GraphId found. Replacing with: gen_dn_20 [DataNode:-] Empty GraphId found. Replacing with: gen_dn_21 [DataNode:-] Empty GraphId found. Replacing with: gen_dn_22 [DataNode:-] Empty GraphId found. Replacing with: gen_dn_23 [DataNode:-] Empty GraphId found. Replacing with: gen_dn_24 [DataNode:-] Empty GraphId found. Replacing with: gen_dn_25 [DataNode:-] Empty GraphId found. Replacing with: gen_dn_26 [DataNode:-] Empty GraphId found. Replacing with: gen_dn_27 [DataNode:-] Empty GraphId found. Replacing with: gen_dn_28 [DataNode:-] Empty GraphId found. Replacing with: gen_dn_29 [DataNode:-] Empty GraphId found. Replacing with: gen_dn_30 [DataNode:-] Empty GraphId found. Replacing with: gen_dn_31 [DataNode:-] Empty GraphId found. Replacing with: gen_dn_32 [DataNode:-] Empty GraphId found. Replacing with: gen_dn_33 [DataNode:-] Empty GraphId found. Replacing with: gen_dn_34 [DataNode:-] Empty GraphId found. Replacing with: gen_dn_35 [DataNode:-] Empty GraphId found. Replacing with: gen_dn_36 [DataNode:-] Empty GraphId found. Replacing with: gen_dn_37 [DataNode:-] Empty GraphId found. Replacing with: gen_dn_38 [DataNode:-] Empty GraphId found. Replacing with: gen_dn_39 [DataNode:-] Empty GraphId found. Replacing with: gen_dn_40 [DataNode:-] Empty GraphId found. Replacing with: gen_dn_41 [DataNode:-] Empty GraphId found. Replacing with: gen_dn_42 [DataNode:-] Empty GraphId found. Replacing with: gen_dn_43 [STIMULATION:id6ad026ee] Invalid interaction type. [STIMULATION:id6af7ac35] Invalid interaction type. [STIMULATION:id792a9167] Invalid interaction type. [STIMULATION:id9123986e] Invalid interaction type. [STIMULATION:idb322f58d] Invalid interaction type. [STIMULATION:id8d780d66] Invalid interaction type. [STIMULATION:id2190b979] Invalid interaction type. [STIMULATION:iddfa70577] Invalid interaction type. [STIMULATION:id5f5424e8] Invalid interaction type. [STIMULATION:ide53e3c39] Invalid interaction type. [STIMULATION:idd710e88a] Invalid interaction type. [STIMULATION:d4c4e] Invalid interaction type. [STIMULATION:id32881ec8] Invalid interaction type. [STIMULATION:id9ad87b14] Invalid interaction type. [STIMULATION:id3fe176fa] Invalid interaction type. [STIMULATION:id32dc27c8] Invalid interaction type. [STIMULATION:id2c184978] Invalid interaction type. [STIMULATION:id99397160] Invalid interaction type. [STIMULATION:idc9a769ec] Invalid interaction type. [STIMULATION:cbcc1] Invalid interaction type. [STIMULATION:ide0bf3d10] Invalid interaction type. [STIMULATION:id4aee4cd7] Invalid interaction type. [STIMULATION:b6374] Invalid interaction type. [STIMULATION:id747c6cc6] Invalid interaction type. [STIMULATION:id8018d559] Invalid interaction type. [STIMULATION:d90ef] Invalid interaction type. [STIMULATION:id9f6127db] Invalid interaction type. [LINE:idad76ceb5] Invalid interaction type. [STIMULATION:e99cc] Invalid interaction type. [STIMULATION:id1a217e9d] Invalid interaction type. [STIMULATION:id25c95e1e] Invalid interaction type. [STIMULATION:id36d89599] Invalid interaction type. [STIMULATION:ebbbe] Invalid interaction type. [STIMULATION:ide8f9c633] Invalid interaction type. [STIMULATION:idfac29de6] Invalid interaction type. [STIMULATION:idd51d6eba] Invalid interaction type. [STIMULATION:idf6166811] Invalid interaction type. [STIMULATION:id51aa21be] Invalid interaction type. [STIMULATION:id94e0a4a4] Invalid interaction type. [STIMULATION:id616d59ec] Invalid interaction type. [STIMULATION:e0d64] Invalid interaction type. [STIMULATION:ida2e14d1d] Invalid interaction type. [STIMULATION:ef7b3] Invalid interaction type. [STIMULATION:e53d3] Invalid interaction type. [STIMULATION:id41456124] Invalid interaction type. [Label:b53b9] Label cannot be part of reaction. Tranforming to Unknown [Label:eebf1] Label cannot be part of reaction. Tranforming to Unknown [Label:a70e0] Label cannot be part of reaction. Tranforming to Unknown [Label:da643] Label cannot be part of reaction. Tranforming to Unknown [Label:b4453] Label cannot be part of reaction. Tranforming to Unknown [:babb9] RECTANGLE cannot be part of a complex. Skipping. [:ecad9] RECTANGLE cannot be part of a complex. Skipping. [HeterodimerAssociationReaction:id859e2b99] Reaction should contain at least 2 reactants. GraphId: id859e2b99 [HeterodimerAssociationReaction:idbd396ec] Reaction should contain at least 2 reactants. GraphId: idbd396ec [ReducedPhysicalStimulationReaction:id8d780d66] Reaction should contain only one reactant and one product. [HeterodimerAssociationReaction:d95f1] Reaction should contain at least 2 reactants. GraphId: d95f1 [HeterodimerAssociationReaction:id587f395c] Reaction should contain at least 2 reactants. GraphId: id587f395c [HeterodimerAssociationReaction:ae4ff] Reaction should contain at least 2 reactants. GraphId: ae4ff [HeterodimerAssociationReaction:idb53a5375] Reaction should contain at least 2 reactants. GraphId: idb53a5375 [HeterodimerAssociationReaction:id53db955c] Reaction should contain at least 2 reactants. GraphId: id53db955c [HeterodimerAssociationReaction:idc260eb77] Reaction should contain at least 2 reactants. GraphId: idc260eb77 [HeterodimerAssociationReaction:id3e6805de] Reaction should contain at least 2 reactants. GraphId: id3e6805de [HeterodimerAssociationReaction:db1b4] Reaction should contain at least 2 reactants. GraphId: db1b4 [HeterodimerAssociationReaction:df3b9] Reaction should contain at least 2 reactants. GraphId: df3b9 [ReducedPhysicalStimulationReaction:e53d3] Reaction should contain only one reactant and one product. [HeterodimerAssociationReaction:ffd3f] Reaction should contain at least 2 reactants. GraphId: ffd3f [Complex:bedba] Empty element is invalid [Complex:beb55] Empty element is invalid

Compartments: comp_0 (size 1); Transcription of: (size 1); default (size 1)

Species
- PIK3C2G [default]: symbol species_0; initial 0; GeneID ENSG00000139144 
- IFN gamma [default]: symbol species_1; initial 0; UniProt P01579 IFNG
- TLR4 [comp_0]: symbol species_2; initial 0; Ensembl ENSG00000136869
- e9704 [comp_0]: symbol species_3; initial 0
- PRKCE [default]: symbol species_4; initial 0; Ensembl ENSG00000171132
- d77aa [Transcription of:]: symbol species_5; initial 0
- PIK3CB [default]: symbol species_6; initial 0; GeneID ENSG00000051382
- b3929 [Transcription of:]: symbol species_7; initial 0
- c7e04 [comp_0]: symbol species_8; initial 0
- MAPK12 [default]: symbol species_9; initial 0; Ensembl ENSG00000188130
- PRKCB [default]: symbol species_10; initial 0; Ensembl ENSG00000166501
- bb2dd [comp_0]: symbol species_11; initial 0
- TLR2/4/8
ligands [default]: symbol species_12; initial 0
- DAG [comp_0]: symbol species_13; initial 0
- IFNR alpha [default]: symbol species_14; initial 0; UniProt P48551 IFNAR2. AKA interferon-α/β receptor (IFNAR)
- CaMK2A [default]: symbol species_15; initial 0; Ensembl ENSG00000070808
- MAPK11 [default]: symbol species_16; initial 0; Ensembl ENSG00000185386
- HRAS [default]: symbol species_17; initial 0; Ensembl ENSG00000174775
- PRKCQ [default]: symbol species_18; initial 0; Ensembl ENSG00000065675
- MED1 [Transcription of:]: symbol species_19; initial 0; Ensembl ENSG00000125686
- MAPK13 [default]: symbol species_20; initial 0; Ensembl ENSG00000156711
- IFNR gamma 1 [default]: symbol species_21; initial 0; UniProt P15260 IFNGR1. The IFN-γ receptor (IFNGR) is a heterodimeric receptor composed of the IFNGR-1 (α chain) and IFNGR-2 (β chain) chains
- MAPK7 [comp_0]: symbol species_22; initial 0; Ensembl ENSG00000166484
- RXRA [default]: symbol species_23; initial 0; Ensembl ENSG00000186350
- c0751 [Transcription of:]: symbol species_24; initial 0
- PLCB2 [default]: symbol species_25; initial 0; Ensembl ENSG00000137841
- e4bda [comp_0]: symbol species_26; initial 0
- ca0e9 [Transcription of:]: symbol species_27; initial 0
- PRKCG [default]: symbol species_28; initial 0; Ensembl ENSG00000126583
- MAPK8 [default]: symbol species_29; initial 0; Ensembl ENSG00000107643
- PIK3C2B [default]: symbol species_30; initial 0; GeneID ENSG00000133056
- PLCB4 [default]: symbol species_31; initial 0; Ensembl ENSG00000101333
- d40be [comp_0]: symbol species_32; initial 0
- RXRB [default]: symbol species_33; initial 0; Ensembl ENSG00000204231
- CaMK2D [default]: symbol species_34; initial 0; Ensembl ENSG00000145349
- d917a [Transcription of:]: symbol species_35; initial 0
- VDR [default]: symbol species_36; initial 0; Ensembl ENSG00000111424
- ba66a [comp_0]: symbol species_37; initial 0
- VDRm/n [default]: symbol species_38; initial 0; Ensembl ENSG00000111424
- MAPK8 [default]: symbol species_39; initial 0; Ensembl ENSG00000107643
- 25D [default]: symbol species_40; initial 0; HMDB HMDB0003550
- IFN alpha [default]: symbol species_41; initial 0; UniProt P01563 IFNA2
- PLCD3 [default]: symbol species_42; initial 0; Ensembl ENSG00000187091
- RELB [default]: symbol species_43; initial 0; Ensembl ENSG00000104856
- NRAS [default]: symbol species_44; initial 0; Ensembl ENSG00000213281
- ? [Transcription of:]: symbol species_45; initial 0
- RSAD2 [default]: symbol species_46; initial 0; Ensembl ENSG00000134321
- IL-6 [default]: symbol species_47; initial 0; Ensembl ENSG00000136244
- PLCG2 [default]: symbol species_48; initial 0; Ensembl ENSG00000197943
- TLR2 [comp_0]: symbol species_49; initial 0; Ensembl ENSG00000137462
- ETS1 [Transcription of:]: symbol species_50; initial 0; Ensembl ENSG00000134954
- MAPK3 [default]: symbol species_51; initial 0; Ensembl ENSG00000102882
- PIK3R1 [default]: symbol species_52; initial 0; GeneID ENSG00000145675
- PIK3R4 [default]: symbol species_53; initial 0; GeneID ENSG00000196455
- ac828 [Transcription of:]: symbol species_54; initial 0
- PLCB1 [default]: symbol species_55; initial 0; Ensembl ENSG00000182621
- SP1 [Transcription of:]: symbol species_56; initial 0; Ensembl ENSG00000185591
- CaMK2B [default]: symbol species_57; initial 0; Ensembl ENSG00000058404
- d01f8 [comp_0]: symbol species_58; initial 0
- PLCD4 [default]: symbol species_59; initial 0; Ensembl ENSG00000187091
- VDR [default]: symbol species_60; initial 0; Ensembl ENSG00000111424
- TYK2 [default]: symbol species_61; initial 0; Ensembl ENSG00000105397
- VDR [Transcription of:]: symbol species_62; initial 0; Ensembl ENSG00000111424
- VDR transcription [Transcription of:]: symbol species_63; initial 0
- JAK1 [default]: symbol species_64; initial 0; Ensembl ENSG00000162434
- 25D [comp_0]: symbol species_65; initial 0; HMDB HMDB0003550
- PIK3CA [default]: symbol species_66; initial 0; GeneID ENSG00000121879
- PLCD1 [default]: symbol species_67; initial 0; Ensembl ENSG00000187091
- VDR [default]: symbol species_68; initial 0; Ensembl ENSG00000111424
- CAMP [default]: symbol species_69; initial 0; Ensembl ENSG00000164047
- Stress [default]: symbol species_70; initial 0
- RELB [default]: symbol species_71; initial 0; Ensembl ENSG00000104856
- PLCG1 [default]: symbol species_72; initial 0; Ensembl ENSG00000187091
- CD40 [comp_0]: symbol species_73; initial 0; Ensembl ENSG00000101017
- PIK3CD [default]: symbol species_74; initial 0; GeneID ENSG00000171608
- VDRn [comp_0]: symbol species_75; initial 0; Ensembl ENSG00000111424
- cJUN [default]: symbol species_76; initial 0; Ensembl ENSG00000177606
- CD40LG [default]: symbol species_77; initial 0; Ensembl ENSG00000102245
- MAPK1 [default]: symbol species_78; initial 0; Ensembl ENSG00000100030
- PIK3R5 [default]: symbol species_79; initial 0; GeneID ENSG00000141506
- CCL2 [default]: symbol species_80; initial 0; Ensembl ENSG00000108691
- OAS1 [default]: symbol species_81; initial 0; Ensembl ENSG00000089127 
- d3f28 [comp_0]: symbol species_82; initial 0
- Caveolin-1 [default]: symbol species_83; initial 0; UniProt Q03135 CAV1
- e0232 [comp_0]: symbol species_84; initial 0
- VSE [Transcription of:]: symbol species_85; initial 0
- MAPK13 [default]: symbol species_86; initial 0; Ensembl ENSG00000156711
- STAT2 [default]: symbol species_87; initial 0; Ensembl ENSG00000170581
- 1,25D [default]: symbol species_88; initial 0; HMDB HMDB0001903
- MAPK11 [default]: symbol species_89; initial 0; Ensembl ENSG00000185386
- PMA [default]: symbol species_90; initial 0; CHEBI:37537
- c6513 [comp_0]: symbol species_91; initial 0
- AA [comp_0]: symbol species_92; initial 0; HMDB HMDB0001043
- RXRG [default]: symbol species_93; initial 0; Ensembl ENSG00000143171
- PIK3C2A [default]: symbol species_94; initial 0; GeneID ENSG00000011405
- MAPK14 [default]: symbol species_95; initial 0; Ensembl ENSG00000112062
- fb2a2 [comp_0]: symbol species_96; initial 0
- TLR8 [comp_0]: symbol species_97; initial 0; Ensembl ENSG00000101916
- STAT2 [default]: symbol species_98; initial 0; Ensembl ENSG00000170581
- STAT1 [default]: symbol species_99; initial 0; Ensembl ENSG00000115415
- NFKB2 [default]: symbol species_100; initial 0; Ensembl ENSG00000077150
- PIK3R2 [default]: symbol species_101; initial 0; GeneID ENSG00000105647
- KRAS [default]: symbol species_102; initial 0; Ensembl ENSG00000133703
- AKT1 [default]: symbol species_103; initial 0; GeneID ENSG00000142208
- OAS2 [default]: symbol species_104; initial 0; Ensembl ENSG00000111335
- PRKCH [default]: symbol species_105; initial 0; Ensembl ENSG00000027075
- CaMK2G [default]: symbol species_106; initial 0; Ensembl ENSG00000148660
- IFI44L [default]: symbol species_107; initial 0; Ensembl ENSG00000137959
- PIK3C3 [default]: symbol species_108; initial 0; GeneID ENSG00000078142 
- PLCE1 [default]: symbol species_109; initial 0; Ensembl ENSG00000138193
- STAT1 [default]: symbol species_110; initial 0; Ensembl ENSG00000115415
- c426c [comp_0]: symbol species_111; initial 0
- IKK2 [comp_0]: symbol species_112; initial 0; Ensembl ENSG00000104365
- CYP24A1 [default]: symbol species_113; initial 0; Ensembl ENSG00000019186
- NOD2 [default]: symbol species_114; initial 0; Ensembl ENSG00000167207
- PRKCA [default]: symbol species_115; initial 0; Ensembl ENSG00000154229
- VDRn [Transcription of:]: symbol species_116; initial 0; Ensembl ENSG00000111424
- d252a [Transcription of:]: symbol species_117; initial 0
- PRKCD [default]: symbol species_118; initial 0; Ensembl ENSG00000163932
- OAS3 [default]: symbol species_119; initial 0; Ensembl ENSG00000111331 
- MAPK9 [default]: symbol species_120; initial 0; Ensembl ENSG00000050748
- CYP27B1 [default]: symbol species_121; initial 0; Ensembl ENSG00000111012
- MAPK9 [default]: symbol species_122; initial 0; Ensembl ENSG00000050748
- CXCL8 [default]: symbol species_123; initial 0; Ensembl ENSG00000169429
- e16c6 [comp_0]: symbol species_124; initial 0
- IFNR gamma 2 [default]: symbol species_125; initial 0; UniProt P38484 IFNGR2. The IFN-γ receptor (IFNGR) is a heterodimeric receptor composed of the IFNGR-1 (α chain) and IFNGR-2 (β chain) chains
- NFKB1 [default]: symbol species_126; initial 0; Ensembl ENSG00000109320
- PLCB3 [default]: symbol species_127; initial 0; Ensembl ENSG00000149782
- b3649 [comp_0]: symbol species_128; initial 0
- ISG15 [default]: symbol species_129; initial 0; Ensembl ENSG00000187608
- d5354 [Transcription of:]: symbol species_130; initial 0
- beeb9 [Transcription of:]: symbol species_131; initial 0
- IFI27L [default]: symbol species_132; initial 0; Ensembl ENSG00000119632
- TNFR1 [comp_0]: symbol species_133; initial 0; Ensembl ENSG00000067182
- PLA2 [comp_0]: symbol species_134; initial 0; InterPro IPR001211. Enzyme family, EC 3.1.1.4 [https://en.wikipedia.org/wiki/Phospholipase_A2]
- AKT2 [default]: symbol species_135; initial 0; GeneID ENSG00000105221
- bf5d4 [comp_0]: symbol species_136; initial 0
- Cell death [comp_0]: symbol species_137; initial 0
- PIK3R3 [default]: symbol species_138; initial 0; GeneID ENSG00000117461
- PIK3CG [default]: symbol species_139; initial 0; GeneID ENSG00000105851
- VDR [default]: symbol species_140; initial 0; Ensembl ENSG00000111424
- DEFB4A [default]: symbol species_141; initial 0; Ensembl ENSG00000171711
- NFKB1 [default]: symbol species_142; initial 0; Ensembl ENSG00000109320
- CYP27B1 [comp_0]: symbol species_143; initial 0; Ensembl ENSG00000111012
- SP3 [Transcription of:]: symbol species_144; initial 0; Ensembl ENSG00000172845
- MAPK12 [default]: symbol species_145; initial 0; Ensembl ENSG00000188130
- TNF [default]: symbol species_146; initial 0; Ensembl ENSG00000232810
- 1,25D [default]: symbol species_147; initial 0; HMDB HMDB0001903
- PKC zeta [comp_0]: symbol species_148; initial 0; Ensembl ENSG00000067606
- f9701 [Transcription of:]: symbol species_149; initial 0
- AA [default]: symbol species_150; initial 0; HMDB HMDB0001043
- NFKB2 [default]: symbol species_151; initial 0; Ensembl ENSG00000077150
- AKT3 [default]: symbol species_152; initial 0; GeneID ENSG00000117020
- MAPK14 [default]: symbol species_153; initial 0; Ensembl ENSG00000112062

Reactions
1. ide8f9c633: VDRm/n [default] => c6513 [comp_0]
2. d4c4e: d917a [Transcription of:] => VDR transcription [Transcription of:]
3. id25c95e1e: VDRn [Transcription of:] => ac828 [Transcription of:]
4. d95f1: IFN gamma [default] => d01f8 [comp_0]
5. id792a9167: ba66a [comp_0] => fb2a2 [comp_0]
6. id616d59ec: beeb9 [Transcription of:] => d252a [Transcription of:]
7. idf0751ba3 (biochemical reaction): ca0e9 [Transcription of:] => b3929 [Transcription of:]
8. ebbbe: b3649 [comp_0] => VSE [Transcription of:]
9. b6374: c7e04 [comp_0] => d917a [Transcription of:]
10. ide241ec12 (biochemical reaction): 25D [default] => 25D [comp_0]
11. id3fe176fa: VDRm/n [default] => ba66a [comp_0]
12. d90ef: VDRm/n [default] => b3649 [comp_0]
13. id32881ec8: beeb9 [Transcription of:] => d917a [Transcription of:]
14. id2c184978: VDRm/n [default] => e16c6 [comp_0]
15. id36d89599: bf5d4 [comp_0] => ca0e9 [Transcription of:]
16. idd51d6eba: e9704 [comp_0] => PKC zeta [comp_0]
17. id747c6cc6: ETS1 [Transcription of:] => ac828 [Transcription of:]
18. id8d780d66: d917a [Transcription of:] => Cell death [comp_0]
   complete inhibitor: VDR [Transcription of:]
19. id9ad87b14: VDRm/n [default] => e4bda [comp_0]
20. idf6166811: VSE [Transcription of:] => ac828 [Transcription of:]
21. id94e0a4a4: ? [Transcription of:] => ac828 [Transcription of:]
22. iddfa70577: b3929 [Transcription of:] => d5354 [Transcription of:]
23. id8155bdbf (biochemical reaction): CYP27B1 [default] => CYP27B1 [comp_0]
24. id859e2b99: PMA [default] => fb2a2 [comp_0]
25. idc9a769ec: ca0e9 [Transcription of:] => VDRn [Transcription of:]
26. id9123986e: c6513 [comp_0] => PLA2 [comp_0]
27. id2190b979: e16c6 [comp_0] => ? [Transcription of:]
28. id53db955c: TLR2/4/8
ligands [default] => TLR4 [comp_0]
29. c5e4d (biochemical reaction): VDR [default] (species_140) => VDR [default] (species_68)
30. ide53e3c39: d3f28 [comp_0] => d917a [Transcription of:]
31. df3b9: TNF [default] => TNFR1 [comp_0]
32. id1a217e9d: IKK2 [comp_0] => VDRn [comp_0]
33. id32dc27c8: MED1 [Transcription of:] => ac828 [Transcription of:]
34. idbd396ec: 1,25D [default] (species_88) => VDRm/n [default]
35. ide0bf3d10: SP1 [Transcription of:] => ac828 [Transcription of:]
36. idb322f58d: VDRm/n [default] => c426c [comp_0]
37. idc260eb77: Stress [default] => c7e04 [comp_0]
38. id587f395c: PMA [default] => bb2dd [comp_0]
39. idfac29de6: d77aa [Transcription of:] => ac828 [Transcription of:]
40. e99cc: VDRm/n [default] => MAPK7 [comp_0]
41. id99397160: VDRm/n [default] => e9704 [comp_0]
42. ae4ff: IFN alpha [default] => IFNR alpha [default]
43. ida2e14d1d: SP3 [Transcription of:] => ac828 [Transcription of:]
44. db1b4: CD40LG [default] => CD40 [comp_0]
45. id4aee4cd7: PKC zeta [comp_0] => SP1 [Transcription of:]
46. id8018d559: VDRn [comp_0] => IKK2 [comp_0]
47. id6ad026ee: VDR transcription [Transcription of:] => VDR [Transcription of:]
48. id41456124: fb2a2 [comp_0] => d77aa [Transcription of:]
49. idb53a5375: e4bda [comp_0] => DAG [comp_0]
50. e53d3: CD40 [comp_0] + TLR4 [comp_0] + d01f8 [comp_0] => c0751 [Transcription of:]
51. id5f5424e8: DAG [comp_0] => bb2dd [comp_0]
52. ef7b3: VDRn [Transcription of:] => ca0e9 [Transcription of:]
53. id2d65842d (biochemical reaction): 25D [comp_0] => 1,25D [default] (species_147)
   catalyst: CYP27B1 [comp_0]
54. ffd3f: PMA [default] => b3649 [comp_0]
55. e0d64: fb2a2 [comp_0] => SP3 [Transcription of:]
56. id9f6127db: TNFR1 [comp_0] => IKK2 [comp_0]
57. idd710e88a: AA [comp_0] => bb2dd [comp_0]
58. id6af7ac35: IKK2 [comp_0] => f9701 [Transcription of:]
59. cbcc1: MAPK7 [comp_0] => ETS1 [Transcription of:]
60. idad76ceb5: AA [default] <=> AA [comp_0]
   catalyst: PLA2 [comp_0]
61. idf480f9b0 (biochemical reaction): f9701 [Transcription of:] => beeb9 [Transcription of:]
62. id3e6805de: Stress [default] => d3f28 [comp_0]
63. id51aa21be: fb2a2 [comp_0] => MED1 [Transcription of:]